A drug

[Properties]
Component: Nadolol, Bendroflumethiazide

[Efficacy]
Antihypertensive

[Diseases]
Hypertension

This drug is Nadolol and bendroflumethiazide.
KEGG drug D10272
Also called: Corzide (TN)

[Classification]
Anatomical Therapeutic Chemical (ATC) classification > C CARDIOVASCULAR SYSTEM > C07 BETA BLOCKING AGENTS > C07B BETA BLOCKING AGENTS AND THIAZIDES > C07BA Beta blocking agents, non-selective, and thiazides > C07BA12 Nadolol and thiazides
USP drug classification > Cardiovascular Agents > Cardiovascular Agents, Combinations > Bendroflumethiazide/ Nadolol

[Comment]
ATC code: C07BA12

[Cross-references]
PubChem: 163312303
